Curated chemical-gene interactions, Comparative Toxicogenomics Database (part 33 of 37)
Organism: Rattus norvegicus

- Thioctic Acid inhibits the reaction [the compound results in increased lipid catabolic process], in Testis (PMID 22623521)
- the compound promotes the reaction [Dietary Fats results in increased lipid droplet formation], in Liver (PMID 36466761)
- the compound promotes the reaction [Fructose results in increased lipid droplet formation], in Liver (PMID 31661889)
- the compound results in increased lipid droplet formation, in Liver (PMID 31551937, 31661889, 33847390)
- the compound results in increased lipid droplet formation, in Kidney (PMID 36830956)
- the compound results in increased lipid droplet formation, in Adipose Tissue, Stem Cells, Cells, Cultured (PMID 35996481)
- cyanidin-3-O-beta-glucopyranoside inhibits the reaction [the compound results in increased lipid droplet formation], in Liver (PMID 36597173)
- Fructose promotes the reaction [the compound results in increased lipid droplet formation], in Liver (PMID 31661889)
- [the compound affects lipid homeostasis] which results in decreased abundance of Lipids, in Liver (PMID 33243495)
- the compound results in decreased lipid import into cell, in Leydig Cells (PMID 35005817)
- the compound affects lipid metabolic process, in Liver (PMID 36597173)
- the compound affects lipid metabolic process, in Plasma (PMID 41034487)
- [the compound affects lipid metabolic process] which results in decreased abundance of Cholesterol Esters, in Liver (PMID 36597173)
- [the compound affects lipid metabolic process] which results in increased abundance of bis(monoacylglyceryl)phosphate, in Liver (PMID 36597173)
- [the compound affects lipid metabolic process] which results in increased abundance of Diglycerides, in Liver (PMID 36597173)
- [the compound affects lipid metabolic process] which results in increased abundance of Lysophosphatidylcholines, in Liver (PMID 36597173)
- [the compound affects lipid metabolic process] which results in increased abundance of lysophosphatidylinositol, in Liver (PMID 36597173)
- [the compound affects lipid metabolic process] which results in increased abundance of lysophosphatidylserine, in Liver (PMID 36597173)
- [the compound affects lipid metabolic process] which results in increased abundance of Phosphatidylcholines, in Liver (PMID 36597173)
- [the compound affects lipid metabolic process] which results in increased abundance of phosphatidylethanolamine, in Liver (PMID 36597173)
- [the compound affects lipid metabolic process] which results in increased abundance of Phosphatidylinositols, in Liver (PMID 36597173)
- [the compound affects lipid metabolic process] which results in increased abundance of Phosphatidylserines, in Liver (PMID 36597173)
- [the compound affects lipid metabolic process] which results in increased abundance of Triglycerides, in Liver (PMID 36597173)
- the compound results in increased lipid metabolic process, in Liver (PMID 24768697)
- cyanidin-3-O-beta-glucopyranoside inhibits the reaction [[the compound affects lipid metabolic process] which results in decreased abundance of Cholesterol Esters], in Liver (PMID 36597173)
- cyanidin-3-O-beta-glucopyranoside inhibits the reaction [[the compound affects lipid metabolic process] which results in increased abundance of bis(monoacylglyceryl)phosphate], in Liver (PMID 36597173)
- cyanidin-3-O-beta-glucopyranoside inhibits the reaction [[the compound affects lipid metabolic process] which results in increased abundance of Diglycerides], in Liver (PMID 36597173)
- cyanidin-3-O-beta-glucopyranoside inhibits the reaction [[the compound affects lipid metabolic process] which results in increased abundance of Lysophosphatidylcholines], in Liver (PMID 36597173)
- cyanidin-3-O-beta-glucopyranoside inhibits the reaction [[the compound affects lipid metabolic process] which results in increased abundance of lysophosphatidylinositol], in Liver (PMID 36597173)
- cyanidin-3-O-beta-glucopyranoside inhibits the reaction [[the compound affects lipid metabolic process] which results in increased abundance of lysophosphatidylserine], in Liver (PMID 36597173)
- cyanidin-3-O-beta-glucopyranoside inhibits the reaction [[the compound affects lipid metabolic process] which results in increased abundance of Phosphatidylcholines], in Liver (PMID 36597173)
- cyanidin-3-O-beta-glucopyranoside inhibits the reaction [[the compound affects lipid metabolic process] which results in increased abundance of phosphatidylethanolamine], in Liver (PMID 36597173)
- cyanidin-3-O-beta-glucopyranoside inhibits the reaction [[the compound affects lipid metabolic process] which results in increased abundance of Phosphatidylinositols], in Liver (PMID 36597173)
- cyanidin-3-O-beta-glucopyranoside inhibits the reaction [[the compound affects lipid metabolic process] which results in increased abundance of Phosphatidylserines], in Liver (PMID 36597173)
- cyanidin-3-O-beta-glucopyranoside inhibits the reaction [[the compound affects lipid metabolic process] which results in increased abundance of Triglycerides], in Liver (PMID 36597173)
- [the compound affects lipid oxidation] which results in increased abundance of Malondialdehyde, in Liver (PMID 33315269)
- the compound promotes the reaction [[NG-Nitroarginine Methyl Ester results in increased lipid oxidation] which results in increased abundance of Thiobarbituric Acid Reactive Substances], in Serum (PMID 34797181)
- the compound promotes the reaction [[NG-Nitroarginine Methyl Ester results in increased lipid oxidation] which results in increased abundance of Thiobarbituric Acid Reactive Substances], in Aorta (PMID 34797181)
- the compound promotes the reaction [[NG-Nitroarginine Methyl Ester results in increased lipid oxidation] which results in increased abundance of Thiobarbituric Acid Reactive Substances], in Heart (PMID 34797181)
- the compound promotes the reaction [[NG-Nitroarginine Methyl Ester results in increased lipid oxidation] which results in increased abundance of Thiobarbituric Acid Reactive Substances], in Liver (PMID 34797181)
- the compound promotes the reaction [[NG-Nitroarginine Methyl Ester results in increased lipid oxidation] which results in increased abundance of Thiobarbituric Acid Reactive Substances], in Kidney (PMID 34797181)
- the compound results in increased lipid oxidation, in Testis (PMID 27539358, 29940534)
- the compound results in increased lipid oxidation, in Serum (PMID 27539358, 32339907)
- the compound results in increased lipid oxidation, in Liver (PMID 27925325, 30057697, 36597173)
- the compound results in increased lipid oxidation, in Plasma (PMID 32428650)
- the compound results in increased lipid oxidation, in Brain (PMID 35648353)
- the compound results in increased lipid oxidation, in Hippocampus (PMID 32963736, 37843661)
- the compound results in increased lipid oxidation, in Kidney, Cells, Cultured (PMID 37718616)
- the compound results in increased lipid oxidation, in Heart (PMID 38348715)
- the compound results in increased lipid oxidation, in Cerebral Cortex (PMID 37843661)
- [the compound results in increased lipid oxidation] which results in increased abundance of 8-epi-prostaglandin F2alpha, in Liver (PMID 36597173)
- [the compound results in increased lipid oxidation] which results in increased abundance of Lipid Peroxides, in Kidney, Cells, Cultured (PMID 37718616)
- [the compound results in increased lipid oxidation] which results in increased abundance of Malondialdehyde, in Testis (PMID 27539358)
- [the compound results in increased lipid oxidation] which results in increased abundance of Malondialdehyde, in Serum (PMID 27539358, 32339907)
- [the compound results in increased lipid oxidation] which results in increased abundance of Malondialdehyde, in Liver (PMID 27925325, 30057697)
- [the compound results in increased lipid oxidation] which results in increased abundance of Malondialdehyde, in Plasma (PMID 32428650)
- [the compound results in increased lipid oxidation] which results in increased abundance of Malondialdehyde, in Brain (PMID 35648353)
- [the compound results in increased lipid oxidation] which results in increased abundance of Malondialdehyde, in Hippocampus (PMID 32963736, 37843661)
- [the compound results in increased lipid oxidation] which results in increased abundance of Malondialdehyde, in Heart (PMID 38348715)
- [the compound results in increased lipid oxidation] which results in increased abundance of Malondialdehyde, in Cerebral Cortex (PMID 37843661)
- [the compound results in increased lipid oxidation] which results in increased abundance of Thiobarbituric Acid Reactive Substances, in Testis (PMID 29940534)
- cyanidin-3-O-beta-glucopyranoside inhibits the reaction [[the compound results in increased lipid oxidation] which results in increased abundance of 8-epi-prostaglandin F2alpha], in Liver (PMID 36597173)
- Glycyrrhetinic Acid inhibits the reaction [[the compound results in increased lipid oxidation] which results in increased abundance of Malondialdehyde], in Heart (PMID 38348715)
- naringin inhibits the reaction [the compound results in increased lipid oxidation], in Plasma (PMID 32428650)
- naringin inhibits the reaction [[the compound results in increased lipid oxidation] which results in increased abundance of Malondialdehyde], in Plasma (PMID 32428650)
- naringin inhibits the reaction [[NG-Nitroarginine Methyl Ester co-treated with the compound] results in increased lipid oxidation], in Plasma (PMID 32428650)
- naringin inhibits the reaction [[[NG-Nitroarginine Methyl Ester co-treated with the compound] results in increased lipid oxidation] which results in increased abundance of Malondialdehyde], in Plasma (PMID 32428650)
- [NG-Nitroarginine Methyl Ester co-treated with the compound co-treated with naringin] results in increased lipid oxidation, in Plasma (PMID 32428650)
- [[NG-Nitroarginine Methyl Ester co-treated with the compound co-treated with naringin] results in increased lipid oxidation] which results in increased abundance of Malondialdehyde, in Plasma (PMID 32428650)
- [NG-Nitroarginine Methyl Ester co-treated with the compound] results in increased lipid oxidation, in Plasma (PMID 32428650)
- [[NG-Nitroarginine Methyl Ester co-treated with the compound] results in increased lipid oxidation] which results in increased abundance of Malondialdehyde, in Plasma (PMID 32428650)
- Nigella sativa oil inhibits the reaction [[the compound affects lipid oxidation] which results in increased abundance of Malondialdehyde], in Liver (PMID 33315269)
- [Sodium Selenite co-treated with alpha-Tocopherol] inhibits the reaction [the compound results in increased lipid oxidation], in Liver (PMID 30057697)
- [Sodium Selenite co-treated with alpha-Tocopherol] inhibits the reaction [[the compound results in increased lipid oxidation] which results in increased abundance of Malondialdehyde], in Liver (PMID 30057697)
- thymoquinone inhibits the reaction [[the compound affects lipid oxidation] which results in increased abundance of Malondialdehyde], in Liver (PMID 33315269)
- the compound results in increased lipoprotein biosynthetic process, in Blood, Serum (PMID 37837293)
- the compound results in increased lipoprotein metabolic process, in Serum (PMID 32339907)
- astragaloside A inhibits the reaction [the compound results in increased locomotion involved in locomotory behavior] (PMID 33666843)
- the compound affects locomotion involved in locomotory behavior, in Prefrontal Cortex (PMID 30761779)
- the compound affects locomotion involved in locomotory behavior (PMID 37843661)
- the compound results in decreased locomotion involved in locomotory behavior (PMID 32810514)
- the compound results in increased locomotion involved in locomotory behavior (PMID 33666843, 39617347)
- naringin inhibits the reaction [[the compound co-treated with NG-Nitroarginine Methyl Ester] results in decreased locomotion involved in locomotory behavior] (PMID 32810514)
- [NG-Nitroarginine Methyl Ester co-treated with the compound] results in decreased locomotion involved in locomotory behavior (PMID 32810514)
- Saponins inhibits the reaction [the compound results in increased locomotion involved in locomotory behavior] (PMID 33666843)
- astragaloside A inhibits the reaction [the compound results in increased locomotory exploration behavior] (PMID 33666843)
- the compound affects locomotory exploration behavior, in Brain (PMID 24820113)
- the compound results in increased locomotory exploration behavior (PMID 33666843)
- afimoxifene inhibits the reaction [the compound results in increased long-term synaptic depression], in Hippocampus (PMID 23645310)
- the compound results in increased long-term synaptic depression, in Hippocampus (PMID 23645310)
- the compound affects long-term synaptic potentiation, in CA1 Region, Hippocampal (PMID 32714078)
- the compound affects luteinization, in Ovary (PMID 24625398)
- the compound promotes the reaction [NG-Nitroarginine Methyl Ester results in decreased malate dehydrogenase activity], in Kidney (PMID 37718616)
- the compound affects male gonad development, in Testis (PMID 36864339)
- the compound affects male meiosis I, in Seminiferous Epithelium (PMID 23788033)
- the compound results in decreased male meiosis I, in Seminiferous Tubules (PMID 25181051)
- Fulvestrant inhibits the reaction [the compound affects male meiosis I], in Seminiferous Epithelium (PMID 23788033)
- the compound affects male meiotic nuclear division, in Seminiferous Epithelium (PMID 24085620)
- [the compound co-treated with Butter] results in increased mammary duct terminal end bud growth, in Breast (PMID 28487351)
- the compound results in increased mammary duct terminal end bud growth, in Mammary Glands, Animal (PMID 27178563)
- Genistein inhibits the reaction [the compound results in increased mammary duct terminal end bud growth], in Mammary Glands, Animal (PMID 27178563)
- indole-3-carbinol inhibits the reaction [the compound results in increased mammary duct terminal end bud growth], in Mammary Glands, Animal (PMID 27178563)
- the compound affects mammary gland development, in Mammary Glands, Animal (PMID 24566421)
- the compound results in increased meiotic cell cycle checkpoint signaling, in Spermatocytes (PMID 23788033)
- Fulvestrant inhibits the reaction [the compound results in increased meiotic cell cycle checkpoint signaling], in Spermatocytes (PMID 23788033)
- the compound results in increased meiotic DNA double-strand break formation, in Spermatocytes (PMID 23788033)
- the compound results in increased meiotic DNA double-strand break formation, in Seminiferous Epithelium (PMID 24085620)
- the compound results in increased meiotic recombination checkpoint signaling, in Seminiferous Tubules (PMID 25181051)
- Ascorbic Acid inhibits the reaction [the compound results in increased membrane lipid catabolic process], in Liver (PMID 12767684)
- the compound results in increased membrane lipid catabolic process, in Liver (PMID 12767684)
- astragaloside A inhibits the reaction [the compound affects memory] (PMID 33666843)
- the compound affects memory, in Brain (PMID 24820113)
- the compound affects memory (PMID 30312744, 33441873, 33666843)
- the compound affects memory, in Prefrontal Cortex (PMID 30761779)
- the compound results in decreased memory (PMID 37926988, 38160929)
- the compound results in decreased memory, in Brain (PMID 32153214, 38043803)
- icariin inhibits the reaction [the compound results in decreased memory], in Brain (PMID 38043803)
- Lycopene inhibits the reaction [the compound results in decreased memory], in Brain (PMID 32153214)
- Saponins inhibits the reaction [the compound affects memory] (PMID 33666843)
- [the compound co-treated with tributyltin] results in increased metestrus (PMID 31129395)
- the compound results in decreased mitochondrial ATP synthesis coupled electron transport, in Myocytes, Cardiac (PMID 25572651)
- the compound results in increased mitochondrial depolarization, in Liver, Hepatocytes (PMID 38029875)
- the compound results in increased mitochondrial electron transport, NADH to ubiquinone, in Liver, Mitochondria (PMID 31344369)
- the compound results in increased mitochondrial electron transport, succinate to ubiquinone, in Liver, Mitochondria (PMID 31344369)
- the compound results in decreased mitochondrial electron transport, ubiquinol to cytochrome c, in Liver, Mitochondria (PMID 26450347)
- Acetylcysteine inhibits the reaction [the compound results in decreased mitochondrion organization], in Kidney, Mitochondria (PMID 30641872)
- Acetylcysteine inhibits the reaction [the compound results in decreased mitochondrion organization], in Liver, Mitochondria (PMID 30641872)
- astaxanthine inhibits the reaction [the compound affects mitochondrion organization], in Kidney Tubules, Proximal, Mitochondria (PMID 36830956)
- the compound affects mitochondrion organization, in Kidney Tubules, Proximal, Mitochondria (PMID 36830956)
- the compound results in decreased mitochondrion organization, in Spermatocytes (PMID 25461564)
- the compound results in decreased mitochondrion organization, in Spermatogonia (PMID 25461564)
- the compound results in decreased mitochondrion organization, in Vagina (PMID 25448896)
- the compound results in decreased mitochondrion organization, in Heart (PMID 24105817)
- the compound results in decreased mitochondrion organization, in Kidney, Mitochondria (PMID 30641872)
- the compound results in decreased mitochondrion organization, in Liver, Mitochondria (PMID 30641872)
- [the compound co-treated with Diethylhexyl Phthalate co-treated with Diethylnitrosamine] affects mitotic cell cycle, in Lung, Epithelial Cells (PMID 36608567)
- [the compound co-treated with Diethylnitrosamine] affects mitotic cell cycle, in Lung, Epithelial Cells (PMID 36608567)
- the compound results in decreased mitotic S phase, in Testis, Leydig Cells, Cell Line, Tumor (PMID 37105472)
- cyanidin-3-O-beta-glucopyranoside inhibits the reaction [the compound results in decreased mitotic S phase], in Testis, Leydig Cells, Cell Line, Tumor (PMID 37105472)
- protocatechuic acid inhibits the reaction [the compound results in decreased mitotic S phase], in Testis, Leydig Cells, Cell Line, Tumor (PMID 37105472)
- [the compound affects monoacylglycerol metabolic process] which results in increased abundance of Monoglycerides, in Liver (PMID 33243495)
- the compound results in decreased monoamine oxidase activity, in Testis (PMID 22623521)
- Thioctic Acid inhibits the reaction [the compound results in decreased monoamine oxidase activity], in Testis (PMID 22623521)
- the compound results in increased mononuclear cell migration, in Liver (PMID 34067838)
- Resveratrol analog inhibits the reaction [the compound results in increased mononuclear cell migration], in Liver, Portal Vein (PMID 34067838)
- the compound results in decreased myelination, in Hippocampus (PMID 25084756)
- the compound results in decreased myelination, in Hippocampus, Axons (PMID 27364615)
- Fulvestrant inhibits the reaction [the compound results in decreased myelination], in Hippocampus, Axons (PMID 27364615)
- the compound results in decreased myeloid dendritic cell differentiation, in Dendritic Cells, Spleen (PMID 29428349)
- the compound results in decreased NADH dehydrogenase (ubiquinone) activity, in Testis (PMID 22623521)
- the compound results in decreased NADH dehydrogenase (ubiquinone) activity, in Liver, Mitochondria (PMID 26450347)
- Thioctic Acid inhibits the reaction [the compound results in decreased NADH dehydrogenase (ubiquinone) activity], in Testis (PMID 22623521)
- the compound affects ncRNA transcription, in PC12 Cells (PMID 29552716)
- the compound results in increased necrotic cell death, in Liver (PMID 28689058, 37570835)
- the compound results in increased necrotic cell death, in Pancreas (PMID 37570835)
- the compound results in increased necrotic cell death, in Prosencephalon, Cholinergic Neurons (PMID 37372067)
- the compound results in increased necrotic cell death, in Spermatocytes (PMID 38513920)
- the compound results in increased necrotic cell death, in Epididymis (PMID 37915476)
- crocin inhibits the reaction [the compound results in increased necrotic cell death], in Liver (PMID 28689058)
- p-coumaric acid inhibits the reaction [the compound results in increased necrotic cell death], in Spermatocytes (PMID 38513920)
- Resveratrol inhibits the reaction [the compound results in increased necrotic cell death], in Liver (PMID 37570835)
- Resveratrol inhibits the reaction [the compound results in increased necrotic cell death], in Pancreas (PMID 37570835)
- [the compound co-treated with naringin] results in increased negative regulation of arginase activity, in Penis (PMID 32428650)
- [NG-Nitroarginine Methyl Ester co-treated with the compound co-treated with naringin] results in increased negative regulation of ATP-dependent activity, in Penis (PMID 32428650)
- the compound results in increased negative regulation of B cell proliferation, in B-Lymphocytes, Spleen (PMID 29428349)
- the compound results in increased negative regulation of calcium ion transmembrane transport via high voltage-gated calcium channel, in Embryo, Mammalian, Aorta, Muscle, Smooth, Vascular, Cell Line (PMID 30298846)
- 18alpha-glycyrrhetinic acid inhibits the reaction [the compound results in increased negative regulation of catalase activity], in Brain (PMID 35699857)
- the compound promotes the reaction [Dietary Fats results in increased negative regulation of catalase activity], in Blood, Serum (PMID 35945320)
- the compound results in increased negative regulation of catalase activity, in Brain (PMID 35699857)
- the compound results in increased negative regulation of catalase activity, in Testis (PMID 39549767)
- Sodium Selenite inhibits the reaction [the compound results in increased negative regulation of catalase activity], in Testis (PMID 39549767)
- the compound results in increased negative regulation of cell cycle G1/S phase transition, in Testis, Leydig Cells, Cell Line, Tumor (PMID 37105472)
- cyanidin-3-O-beta-glucopyranoside inhibits the reaction [the compound results in increased negative regulation of cell cycle G1/S phase transition], in Testis, Leydig Cells, Cell Line, Tumor (PMID 37105472)
- protocatechuic acid inhibits the reaction [the compound results in increased negative regulation of cell cycle G1/S phase transition], in Testis, Leydig Cells, Cell Line, Tumor (PMID 37105472)
- the compound inhibits the reaction [Triiodothyronine results in increased negative regulation of cell death], in Pituitary Gland, Epithelial Cells, Cell Line, Tumor (PMID 37487893)
- the compound results in increased negative regulation of cell population proliferation, in Granulosa Cells, Cells, Cultured (PMID 30194976)
- the compound results in increased negative regulation of cell population proliferation, in PC12 Cells (PMID 29552716)
- Lycopene inhibits the reaction [the compound results in increased negative regulation of cellular response to oxidative stress], in Hippocampus (PMID 32153214)
- [the compound co-treated with Dietary Fats] results in increased negative regulation of citrulline biosynthetic process, in Kidney (PMID 31489946)
- the compound results in increased negative regulation of enamel mineralization, in Mandible, Tooth (PMID 27257137)
- the compound results in increased negative regulation of enamel mineralization, in Dental Enamel (PMID 23764278)
- the compound results in increased negative regulation of estradiol secretion, in Granulosa Cells, Cells, Cultured (PMID 30194976)
- the compound results in increased negative regulation of estradiol secretion, in Serum (PMID 29777495)
- the compound results in increased negative regulation of estradiol secretion, in Blood, Serum (PMID 37837293)
- the compound results in increased negative regulation of estradiol secretion, in Blood, Plasma (PMID 37448361)
- Calcitriol inhibits the reaction [the compound results in increased negative regulation of estradiol secretion], in Granulosa Cells, Cells, Cultured (PMID 30194976)
- Plant Extracts inhibits the reaction [the compound results in increased negative regulation of estradiol secretion], in Serum (PMID 29777495)
- the compound results in increased negative regulation of flagellated sperm motility, in Spermatozoa (PMID 26862991)
- [the compound co-treated with Dietary Fats] results in increased negative regulation of glutathione biosynthetic process, in Blood, Serum (PMID 35945320)
- the compound results in increased negative regulation of glutathione biosynthetic process, in Brain (PMID 34505250)
- the compound results in increased negative regulation of glutathione biosynthetic process, in Testis, Serum (PMID 35567931)
- Grape Seed Proanthocyanidins inhibits the reaction [the compound results in increased negative regulation of glutathione biosynthetic process], in Brain (PMID 34505250)
- 18alpha-glycyrrhetinic acid inhibits the reaction [the compound results in increased negative regulation of glutathione peroxidase activity], in Brain (PMID 35699857)
- the compound results in increased negative regulation of glutathione peroxidase activity, in Liver (PMID 30057697)
- the compound results in increased negative regulation of glutathione peroxidase activity, in Brain (PMID 34505250, 35699857)
- Grape Seed Proanthocyanidins inhibits the reaction [the compound results in increased negative regulation of glutathione peroxidase activity], in Brain (PMID 34505250)
- [Sodium Selenite co-treated with alpha-Tocopherol] inhibits the reaction [the compound results in increased negative regulation of glutathione peroxidase activity], in Liver (PMID 30057697)
- the compound results in increased negative regulation of histone ubiquitination, in Testis (PMID 35567931)
- [NG-Nitroarginine Methyl Ester co-treated with the compound co-treated with naringin] results in increased negative regulation of hydrolase activity, in Penis (PMID 32428650)
- the compound promotes the reaction [[Palmitic Acid co-treated with Glucose] results in increased negative regulation of insulin secretion involved in cellular response to glucose stimulus], in Pancreas, Islets of Langerhans, Cell Line, Tumor (PMID 38844119)
- the compound inhibits the reaction [Dihydrotestosterone results in increased negative regulation of long-term synaptic potentiation], in Hippocampus, Neurons, Cells, Cultured (PMID 29278848)
- the compound promotes the reaction [Dietary Fats results in increased negative regulation of low-density lipoprotein particle clearance], in Blood, Serum (PMID 35945320)
- the compound results in increased negative regulation of mitochondrial ATP synthesis coupled proton transport, in Myoblasts, Skeletal, Cell Line, Transformed (PMID 31536778)
- [the compound results in increased negative regulation of mitochondrial ATP synthesis coupled proton transport] which results in increased positive regulation of oxygen metabolic process, in Myoblasts, Skeletal, Cell Line, Transformed (PMID 31536778)
- the compound analog affects negative regulation of mitochondrial membrane potential, in Leydig Cells (PMID 35427877)
- the compound results in increased negative regulation of mitochondrial membrane potential, in PC12 Cells (PMID 38006930)
- the compound results in increased negative regulation of mononuclear cell proliferation, in Antigen-Presenting Cells, Spleen (PMID 29428349)
- [[the compound co-treated with naringin] results in increased negative regulation of nitric oxide biosynthetic process] which results in decreased abundance of Nitrogen Oxides, in Penis (PMID 32428650)
- the compound results in increased negative regulation of nitric oxide biosynthetic process, in Penis (PMID 32428650)
- [the compound results in increased negative regulation of nitric oxide biosynthetic process] which results in decreased abundance of Nitrogen Oxides, in Penis (PMID 32428650)
- naringin inhibits the reaction [the compound results in increased negative regulation of nitric oxide biosynthetic process], in Penis (PMID 32428650)
- naringin inhibits the reaction [[the compound results in increased negative regulation of nitric oxide biosynthetic process] which results in decreased abundance of Nitrogen Oxides], in Penis (PMID 32428650)
- naringin inhibits the reaction [[NG-Nitroarginine Methyl Ester co-treated with the compound] results in increased negative regulation of nitric oxide biosynthetic process], in Penis (PMID 32428650)
- naringin inhibits the reaction [[[NG-Nitroarginine Methyl Ester co-treated with the compound] results in increased negative regulation of nitric oxide biosynthetic process] which results in decreased abundance of Nitrogen Oxides], in Penis (PMID 32428650)
- [NG-Nitroarginine Methyl Ester co-treated with the compound] results in increased negative regulation of nitric oxide biosynthetic process, in Penis (PMID 32428650)
- [[NG-Nitroarginine Methyl Ester co-treated with the compound] results in increased negative regulation of nitric oxide biosynthetic process] which results in decreased abundance of Nitrogen Oxides, in Penis (PMID 32428650)
- the compound results in increased negative regulation of organ growth, in Testis (PMID 35005817)
- the compound results in increased negative regulation of organ growth, in Kidney (PMID 32145629)
- the compound results in increased negative regulation of organ growth, in Brain (PMID 32145629)
- the compound inhibits the reaction [4-nonylphenol results in increased negative regulation of peptidyl-threonine phosphorylation], in Testis (PMID 30228064)
- the compound results in increased negative regulation of peroxidase activity, in Testis (PMID 29940534)
- [the compound results in increased negative regulation of phosphatidylcholine biosynthetic process] which results in decreased abundance of Phosphatidylcholines, in Liver, Hepatocytes (PMID 38029875)

Compound: bisphenol A (MeSH C006780)
